Candidate Homo sapiens genes, from OCR of the figure and alias matching: MMP9, PDCD1, RPL17, CD274

Caption: The mechanism by which Treg cells (Tregs) affect ischemic stroke (IS). Tregs inhibit the proinflammatory response in AIS. However, these cells can also exacerbate brain injury through thrombus formation. During subacute and chronic stage of IS, Tregs have a protective effect on IS. In subacute IS, Tregs suppress the inflammatory response by secreting anti-inflammatory cytokines. These cells also inhibit neutrophils-derived MMP-9 to release by PD-1/PD-L1 signaling pathway, which alleviated the blood-brain-barrier (BBB) disruption. In addition, transplantation of Tregs in the gut alter the microbiota and increase the short-chain fatty acid production, which protect the integrity of BBB by brain-gut axis. After Tregs infiltration into the brain in the chronic stage of IS, Tregs promote the neuronal repair. These cells activate oligodendrocytes and M2 phenotypes but inhibited astrocytes to induce neuronal repair
Paper: CD4+ T cells in ischemic stroke: effects and therapeutic targets. Zhengqi Lian, et al. Front Immunol. 2025;16(NA). PMC12061934, F4
Pathway figure: Mechanism by which Treg cells (Tregs) affect ischemic stroke (IS)
